PI4KB: pathway-derived functional interactions
Reactome functional interaction network. Organism: Homo sapiens.

PI4KB is acted on by [activation] ITGAV, ITGB3, VTN.
PI4KB is functionally linked, without direction, to [same complex, shared input] ARF1, ARF3, PTK2B.
PI4KB is functionally linked, without direction, to [same complex] PI4KA.